Reaction: 2 reduced [adrenodoxin] (MNXM1091352) + 3-dehydro-2,22,25-deoxyecdysone (MNXM5425) + O2 (MNXM735438) = 2 oxidized [adrenodoxin] (MNXM1091353) + 2,25-dideoxy-3-dehydroecdysone (MNXM1412482) + H2O (WATER)
Not balanced or not checked.
Compounds:
- reduced [adrenodoxin] (MNXM1091352; rheaG:9998)
- 3-dehydro-2,22,25-deoxyecdysone (MNXM5425; chebi:80541), C27H42O3, charge 0, SMILES CC(C)CCC[C@@H](C)[C@H]1CC[C@@]2(O)C3=CC(=O)[C@@H]4CC(=O)CC[C@]4(C)[C@H]3CC[C@]12C
- O2 (MNXM735438; chebi:15379), O2, charge 0, SMILES O=O
- oxidized [adrenodoxin] (MNXM1091353; rheaG:9999)
- 2,25-dideoxy-3-dehydroecdysone (MNXM1412482; chebi:232945), C27H42O4, charge 0, SMILES CC(C)CC[C@@H](O)[C@@H](C)[C@H]1CC[C@@]2(O)C3=CC(=O)[C@@H]4CC(=O)CC[C@]4(C)[C@H]3CC[C@]12C
- H2O (WATER; mnx:WATER), H2O, charge 0, SMILES [H]O[H]

The same reaction in each source database:
- Rhea: 3-dehydro-2,22,25-deoxyecdysone + 2 reduced [adrenodoxin] + O2 + 2 H(+) = 2,25-dideoxy-3-dehydroecdysone + 2 oxidized [adrenodoxin] + H2O

Names: 3-dehydro-2,22-dideoxyecdysone 22-hydroxylase
EC numbers: 1.14.15.44 (3-dehydro-2,22-dideoxyecdysone 22-hydroxylase)
Source identifiers: Rhea 83299
MetaNetX MNXR203700
